RABL6 (chromosome 9 open reading frame 86)
Signalling relations curated in SPIKE. Organism: Homo sapiens.

- Interacts with: SPINK7 (Y2H) [PMID 12646258, 17145710]; CALCOCO2 (Y2H) [PMID 16189514]; MDFI (IP) [PMID 16713569]; RBPMS (IP) [PMID 16189514, 16713569]